Pathway figure: Three Examples of Metabolic Transitions Influencing the Activation of Transcriptional Programs That Have an Instrumental Effect on Cell Fate Transitions
Paper: Exploring the Influence of Cell Metabolism on Cell Fate through Protein Post-translational Modifications. Oscar A. Tarazona, et al. Dev Cell. ;54(2):282-292. PMC7458154, F2
Automatic matches of the figure's words to Homo sapiens gene names (unchecked): SMAD7, SMAD2, CTNNB1
Automatic matches of the figure's words to Mus musculus gene names (unchecked): ac, Smad7, Smad2, Ctnnb1

Caption: (A) Human embryonic stem cells and induced pluripotent stem cells display a highly glycolytic phenotype that is critical for maintenance of the stem cellphenotype. Differentiation to some cell lineages involves the downregulation of glycolysis and upregulation of oxidative phosphorylation. Activation of stem cell genes is maintained at the level of epigenetic regulation, exerted by chromatin acetylation. Histone acetylation is dependent on glycolysis-mediated accumulation of acetyl-CoA (Ac-CoA). While active chromatin is here represented by nucleosomes decorated by acetyl groups (i.e., H3K9ac), repressed chromatin is decorated by methyl groups (H3K9me3, H3K27me3; although other methylated histone marks label active chromatin, H3K4me1, H3K4me3).(B) Neuromesodermal cells give rise to neural progenitor and paraxial mesodermal cells. Mesodermal cell fate is dependent on upregulation of glycolysis, which drives intracellular alkalization (via monocarboxylate acid extruders, MCT) and promotes β-CATENIN acetylation. Activation of WNT/β-CATENIN signaling pathway in conjunction with glycolysis-mediated acetylation of β-CATENIN at lysine 49 (green circle labeled Ac) is necessary for the expression of mesodermal β-CATENIN target genes and the acquisition of paraxial mesodermal identity.(C) Maintenance of endothelial identity is controlled by active fatty acid oxidation, whereas downregulation of fatty acid oxidation is necessary for endothelial tomesenchymal transition (EdMT). High levels of fatty acid oxidation are critical to keep high levels of acetyl-CoA and promote the acetylation of the TGFβ signaling pathway inhibitor SMAD7 (green circles labeled Ac). Acetylation of SMAD7 stabilize the protein by blocking its poly-ubiquitination (gray circles labeled Ub) and its eventual proteasomal degradation. TGFb signaling pathway (via activated SMAD2), including bringing SMAD7 levels down, is necessary for the activation of EdMT genes and the acquisition of a mesenchymal identity.
